HSC cell cycle entry is regulated by a complex network of cell-intrinsic and cell-extrinsic factors
Cell cycle regulation in hematopoietic stem cells. Eric M. Pietras, et al. J Cell Biol. 2011 Nov 28;195(5):709-720. PMC3257565, Figure 2

HSC cell cycle entry is regulated by a complex network of cell-intrinsic and cell-extrinsic factors. The entry of quiescent HSCs from G0 into the G1 phase of the cell cycle is governed primarily via competing activating and inhibitory mechanisms that regulate the activity of cyclin–Cdk complexes. The PI3K/Akt/mTOR pathway, which is activated in response to numerous extrinsic signals, is considered a central activator of HSC cell cycle activity, primarily via activation of the cyclin D–Cdk4/6 complex. This pathway is heavily regulated, primarily by PTEN and TSC1/2. Moreover, the Ink4 CKI family inhibits cyclin D–Cdk4/6 activity, and CIP/KIP family CKIs are also capable of inhibiting Cdk4 activity. Progression from the G1 to the S phase of the cell cycle is regulated by Cyclin E–Cdk2. This complex is regulated via the CIP/KIP family of Cdk inhibitors, as well as by the Rb family. Expression of CIP/KIP family members is in turn regulated by transcription factors such as Hes1, JunB, and FoxO3a, which are activated by extrinsic growth-repressive signals. Furthermore, HSC cell cycle activity is subject to regulation via p53, either in response to cellular damage or p19ARF activity. Solid arrows indicate direct activation/inhibition events, dashed arrows indicate transcriptional regulation events. Functionally related groups of cell cycle activators are shaded in green; functionally related groups of cell cycle inhibitors are shaded in red.

Automatic matches of the figure's words to Homo sapiens gene names (unchecked): TPO, HES1, JUNB, BMI1, PTEN, TSC2, TSC1, MTOR, CDK4, CDK6, CDK2
